A mathematical model


Rules and equations
- d(x)/dt = alpha * exp(a * (1 - z^2) + b * (1 - y^2)) + D * u - alpha * x
- d(y)/dt = beta * x * exp(b * (1 - z^2)) - beta * y
- d(z)/dt = gamma * y - gamma * z
- u = cos(omega * time)

Parameters
alpha = 0.5; D = 0.8228; a = 8.1252; y normalised substance; x normalised substance; beta = 0.38; z normalised substance; gamma = 0.6; omega = 2; b = 1.091

This is Lenbury1991_CortisolSecretionSystem (BioModels MODEL0479926177).

Publication: PMID 1668715

This a model from the article:
Modelling fluctuation phenomena in the plasma cortisol secretion system in normal man.
Lenbury Y, Pacheenburawana P. Biosystems. 1991;26(2):117-25. 1668715 ,
Abstract:
A system of three non-linear differential equations with exponential feedback terms is proposed to model the self-regulating cortisol secretion system and explain the fluctuation patterns observed in clinical data. It is shown that the model exhibits bifurcation and chaos patterns for a certain range of parametric values. This helps us to explain clinical observations and characterize different dynamic behaviors of the self-regulative system.
This model was taken from the CellML repository and automatically converted to SBML.
The original model was: Lenbury Y, Pacheenburawana P. (1991) - version02
The original CellML model was created by:
Lloyd, Catherine, May
The University of Auckland
The Bioengineering Institute